Curated chemical-gene interactions, Comparative Toxicogenomics Database
Organism: organism not stated

The compound binds to protein:
- AR (PMID 25349334)

Interactions in context:
- CAT protein affects the susceptibility to the compound (PMID 23376438)

Compound: zearalenol (MeSH C029659)
